Organism: Mus musculus

Receptors in cell-cell communication lists:
1. Cd4 (T-cell surface glycoprotein CD4): listed by CellChatDB v2, LIANA mouse consensus, NicheNet v1; MHC-II signalling; cell-cell contact; KEGG: mmu04514

Ligand: H2-DMa
Protein name: Class II histocompatibility antigen, M alpha chain